A human signalling or metabolic network element (an asterisk marks a variant)

[Definition]
NTN1 == DCC -> (PTK2,PLCG,(NCK1,PAK1))

[Steps]
Step 1: NTN1 forms a complex with DCC.
Step 2: DCC activates (PTK2,PLCG,(NCK1,PAK1)) ((PTK2, (PLCG1, PLCG2), (NCK1, PAK1))).

[Genes]
  NTN1; netrin 1 (GeneID 9423)
  DCC; DCC netrin 1 receptor (GeneID 1630)
  PTK2; protein tyrosine kinase 2 (GeneID 5747)
  PLCG1; phospholipase C gamma 1 (GeneID 5335)
  PLCG2; phospholipase C gamma 2 (GeneID 5336)
  NCK1; NCK adaptor protein 1 (GeneID 4690)
  PAK1; p21 (RAC1) activated kinase 1 (GeneID 5058)

The network described above: Netrin-1 attractive signaling
KEGG network element N01940, Homo sapiens
Type: Reference

[Network maps]
  IgSF CAM signaling (nt06546)

[Pathways]
  IGSF CAM signaling (hsa04517)

[References]
  Dun XP and Parkinson DB. Role of Netrin-1 Signaling in Nerve Regeneration. Int J Mol Sci 18:ijms18030491 (2017) doi:10.3390/ijms18030491
  Bradford D et al. Netrin-1: diversity in development. Int J Biochem Cell Biol 41:487-93 (2009) doi:10.1016/j.biocel.2008.03.014
  Lai Wing Sun K et al. Netrins: versatile extracellular cues with diverse functions. Development 138:2153-69 (2011) doi:10.1242/dev.044529
